Ptprn (protein tyrosine phosphatase receptor type N)
Mus musculus, PhosphoSitePlus regulatory sites

Protein type: Membrane protein, integral; Motility/polarity/chemotaxis; Receptor protein phosphatase, tyrosine
UniProt: Q60673

Modified sites with a known effect (1):
- K754 sumoylation: DHARIKLkVESSPSR | domain Y_phosphatase | function: molecular association, regulation | process: transcription, inhibited | protein binding: STAT5A (disrupted) | note: binding to STAT5 prevents STAT5 dephosphorylation | PMID 16622421
